Illustration of the MAPK (left) and JAK/STAT (right) signaling pathways
Ethnicity-Specific Molecular Alterations in MAPK and JAK/STAT Pathways in Early-Onset Colorectal Cancer. Cecilia Monge, et al. Cancers (Basel). 2025 Apr;17(7). PMC11988162, F1

Illustration of the MAPK (left) and JAK/STAT (right) signaling pathways. In the left panel, the MAPK signaling pathway is shown, emphasizing its critical role in controlling cell proliferation, differentiation, survival, and response to stress. This pathway is activated through various receptor-mediated signals, including RAS, RAC, RHO, and CDC42, leading to three major downstream cascades: ERK, JNK, and p38 pathways. While the ERK pathway predominantly regulates cell growth and specialization, the JNK and p38 pathways play key roles in managing cellular stress, programmed cell death, and immune regulation. Activation of these pathways results in the phosphorylation and activation of transcription factors such as JUN, FOS, MYC, AP1, and ATF2, which influence gene expression and tumor progression. Dysregulation of MAPK pathway genes, including NF1, BRAF, AKT1, and MAPK3, has been implicated in early-onset colorectal cancer (EOCRC), particularly among H/L patients. The right panel illustrates the JAK/STAT (Janus kinase/signal transducer and activator of transcription) pathway, a key intracellular signaling cascade involved in immune regulation, inflammation, and tumorigenesis. Ligand binding to cytokine receptors induces the phosphorylation of JAK kinases, which subsequently activate STAT proteins through phosphorylation. Phosphorylated STAT dimers translocate to the nucleus, where they regulate gene expression involved in cell proliferation, survival, and immune responses. This pathway is negatively regulated by SOCS and PTPN6, which act as feedback inhibitors

Text mining of the figure suggests these Homo sapiens genes: RHO, CDC42, PTPRC, JUN, MYC, ATF2
